In mTOR signaling pathway, there is the triplet of genes codes for proteins (orange nodes), and the pair (ATM and TP53) corresponds to interacting proteins in the cell cycle pathway (light blue nodes)
Simulated Annealing Based Algorithm for Identifying Mutated Driver Pathways in Cancer. Hai-Tao Li, et al. Biomed Res Int. 2014;2014:375980. PMC4058194, F6

In mTOR signaling pathway, there is the triplet of genes codes for proteins (orange nodes), and the pair (ATM and TP53) corresponds to interacting proteins in the cell cycle pathway (light blue nodes). These two pathways are reported in Ding et al. [].

Possible Homo sapiens genes, matched automatically to the figure's text: EGFR, TSC2, TSC1, MDM2, ATM, TP53, STK11, MTOR
